Caption: Conformational basis of pathway choice of lesion-stalled replisomes. (A) Conformational transitions of Pol III core complex during TLS. (a) Pol III core (αεθ) occupies both α– and ε–clefts during processive replication. (b and c) Upon encountering a lesion on the leading strand, Pol III core swings away from the P/T junction while remaining bound to the β2 clamp through the α-cleft interaction. This conformational transition is either facilitated or suppressed by the dnaQ(εQ) or the dnaQ(εL) mutations, respectively. (d and e) Pol IV binds to the ε–cleft and take over the P/T junction and performs TLS past the lesion. (f) After synthesizing a short patch, Pol IV swings away from the P/T junction and Pol III core reestablishes the ε–cleft interaction and resumes processive replication. Within closed states, states a and b, the ε-cleft is occupied by the ε subunit. Within open states, states c though f, the ε–cleft is not occupied by the ε subunit. The θ subunit of Pol III core is not depicted for simplicity. (B) Pathway choice for lesion-stalled replisomes during the SOS response: Repriming followed by gap-filling TLS vs. TLS at the fork.
Paper: A gatekeeping function of the replicative polymerase controls pathway choice in the resolution of lesion-stalled replisomes. Seungwoo Chang, et al. Proc Natl Acad Sci U S A. 2019 Dec 17;116(51):25591-25601. PMC6926003, F6
Pathway figure: Conformational basis of pathway choice of lesion-stalled replisomes
